RHEA:40715: dihydroxyacetone phosphate + hexadecanoyl-CoA = 1-hexadecanoylglycerone 3-phosphate + CoA

Left side:
- dihydroxyacetone phosphate [glycerone phosphate(2−)]: CHEBI:57642; formula C3H5O6P, charge -2; SMILES O=C(CO)COP(=O)([O-])[O-]
- hexadecanoyl-CoA [palmitoyl-CoA(4−)]: CHEBI:57379; formula C37H62N7O17P3S, charge -4; SMILES CCCCCCCCCCCCCCCC(=O)SCCNC(=O)CCNC(=O)[C@H](O)C(C)(C)COP(=O)([O-])OP(=O)([O-])OC[C@H]1O[C@@H](n2cnc3c(N)ncnc32)[C@H](O)[C@@H]1OP(=O)([O-])[O-]
Right side:
- 1-hexadecanoylglycerone 3-phosphate [1-palmitoylglycerone 3-phosphate(2−)]: CHEBI:58303; formula C19H35O7P, charge -2; SMILES CCCCCCCCCCCCCCCC(=O)OCC(=O)COP(=O)([O-])[O-]
- CoA [coenzyme A(4−)]: CHEBI:57287; formula C21H32N7O16P3S, charge -4; SMILES CC(C)(COP(=O)([O-])OP(=O)([O-])OC[C@H]1O[C@@H](n2cnc3c(N)ncnc32)[C@H](O)[C@@H]1OP(=O)([O-])[O-])[C@@H](O)C(=O)NCCC(=O)NCCS
Reaction SMILES (left to right): O=C(CO)COP(=O)([O-])[O-].CCCCCCCCCCCCCCCC(=O)SCCNC(=O)CCNC(=O)[C@H](O)C(C)(C)COP(=O)([O-])OP(=O)([O-])OC[C@H]1O[C@@H](N2C=NC3=C2N=CN=C3N)[C@H](O)[C@@H]1OP(=O)([O-])[O-]>>CCCCCCCCCCCCCCCC(=O)OCC(=O)COP(=O)([O-])[O-].CC(C)(COP(=O)([O-])OP(=O)([O-])OC[C@H]1O[C@@H](N2C=NC3=C2N=CN=C3N)[C@H](O)[C@@H]1OP(=O)([O-])[O-])[C@@H](O)C(=O)NCCC(=O)NCCS
Status: approved, chemically balanced.
Gene Ontology function: GO:0016287 glycerone-phosphate O-acyltransferase activity
Cross-references: Reactome R-HSA-75879.3
Specific form of: dihydroxyacetone phosphate + an acyl-CoA = a 1-acylglycerone 3-phosphate + CoA (RHEA:17657)

Enzymes curated in Swiss-Prot (5 proteins, 5 organisms):
- Homo sapiens (Human): GNPAT, Dihydroxyacetone phosphate acyltransferase (O15228; physiological direction left-to-right; experimental; PMID:10395968, PMID:11152660, PMID:15687349)
- Mus musculus (Mouse): Gnpat, Dihydroxyacetone phosphate acyltransferase (P98192; physiological direction left-to-right; experimental; PMID:10395968, PMID:12874108)
- Oryctolagus cuniculus (Rabbit): GNPAT, Dihydroxyacetone phosphate acyltransferase (G1SPE9; physiological direction left-to-right; experimental; PMID:9459311)
- Bos taurus (Bovine): GNPAT, Dihydroxyacetone phosphate acyltransferase (A4IF87; physiological direction left-to-right; by similarity)
- Rattus norvegicus (Rat): Gnpat, Dihydroxyacetone phosphate acyltransferase (Q9ES71; physiological direction left-to-right; by similarity)

Literature: PMID:8186247, PMID:10215861, PMID:9714777, PMID:15687349
